# Isocaprenoyl-CoA
KEGG compound C21090
Also called: (E)-2-Isocaprenoyl-CoA; 4-Methylpent-2-enoyl-CoA

Properties
* Formula: C27H44N7O17P3S
* Exact mass: 863.1727
* Mol weight: 863.66

Reactions
* (R)-2-Hydroxyisocaproyl-CoA <=> Isocaprenoyl-CoA + H2O (R11076, EC 4.2.1.157)

Cross-references
* PubChem: 310920471
